ZBTB33: pathway-derived functional interactions
Reactome functional interaction network. Organism: Homo sapiens.

- ZBTB33 acts on [expression control] ABL1, AKAP11, ATF2, BCR, CRKL, EGR1, EZH2, HASPIN, HSPB1, IKZF5, IRX4, JPH4, LRRC28, MAPK1, MAPK14, MLX, PRAME, PRKCB, RBM15, RUNX3, SP5, STYXL1, SUPT5H, THAP1, THAP7, TMEM88.
- ZBTB33 inhibits (-) [inhibition, same complex, shared input] CDH1, CTNND1.